Compound: (6Z,9Z,12Z,15Z,18Z)-Tetracosapentaenoyl-CoA
KEGG compound C16172

Properties:
  Formula: C45H72N7O17P3S
  Exact mass: 1107.3918
  Mol weight: 1108.08

Reactions:
  (6Z,9Z,12Z,15Z,18Z)-Tetracosapentaenoyl-CoA + Oxygen <=> (2E,6Z,9Z,12Z,15Z,18Z)-Tetracosahexaenoyl-CoA + Hydrogen peroxide (R07950, EC 1.3.3.6)
  (9Z,12Z,15Z,18Z)-Tetracosatetraenoyl-CoA + 2 Ferrocytochrome b5 + Oxygen + 2 H+ <=> (6Z,9Z,12Z,15Z,18Z)-Tetracosapentaenoyl-CoA + 2 Ferricytochrome b5 + 2 H2O (R11111, EC 1.14.19.3)

Pathways:
  Biosynthesis of unsaturated fatty acids (map01040)
  Metabolic pathways (map01100)
  Fatty acid metabolism (map01212)

Modules:
  beta-Oxidation, peroxisome, VLCFA (M00861)

Classification:
  Lipids > FA  Fatty acyls > FA07 Fatty esters > FA0705 Fatty acyl CoAs

Cross-references:
  PubChem: 47205482
  ChEBI: 63546
  LIPIDMAPS: LMFA07050042
  J-GLOBAL: J2.798.508D
